5,6-dihydrouridine(20b) in tRNA (cpd42474) in ModelSEED biochemistry

Consumed in:
- NAD + 5,6-dihydrouridine(20b) in tRNA <=> NADH + H+ + uridine(20b) in tRNA (rxn53481)
- NADP + 5,6-dihydrouridine(20b) in tRNA <=> NADPH + H+ + uridine(20b) in tRNA (rxn53482)